Organism: Arabidopsis thaliana

Ligands in cell-cell communication lists:
- ALE1: listed by PlantPhoneDB; from STRING
- AT2G16385: listed by PlantPhoneDB; from literature
- AT4G34600: listed by PlantPhoneDB; from literature

Receptor: GSO1
Protein name: LRR receptor-like serine/threonine-protein kinase GSO1